Organisms with evidence: Bacillus subtilis subsp. subtilis str. 168, Lysinibacillus sphaericus, Escherichia coli str. K-12 substr. MG1655, Bacillus subtilis, Arabidopsis thaliana
Source: MetaCyc

Steps:
1. coenzyme A + pimelate + ATP => pimeloyl-CoA + diphosphate + AMP (EC 6.2.1.14)
   enzyme: pimeloyl-CoA synthetase, encoded by pauA (Q9ZER2)
   enzyme: 6-carboxyhexanoate-CoA ligase [Bacillus subtilis], encoded by bioW (BSU30240); cofactors: Mg2+
   enzyme: 6-carboxyhexanoate--CoA ligase [Lysinibacillus sphaericus], encoded by bioW (P22822); activated by Mg2+ (allosteric)
2. H+ + pimeloyl-CoA + L-alanine => CO2 + coenzyme A + 8-amino-7-oxononanoate (EC 2.3.1.47)
   enzyme: 8-amino-7-oxononanoate synthase, gene not recorded (protein 8-amino-7-oxononanoate synthase monomer); cofactors: pyridoxal 5'-phosphate
   enzyme: 8-amino-7-oxononanoate synthase [Lysinibacillus sphaericus], encoded by bioF (P22806); cofactors: pyridoxal 5'-phosphate; inhibited by D-alanine (competitive)
   enzyme: 8-amino-7-oxononanoate synthase, gene not recorded
   enzyme: 8-amino-7-oxononanoate synthase [Escherichia coli], encoded by bioF (b0776); cofactors: pyridoxal 5'-phosphate; inhibited by L-cysteine, trifluoroalanine; located in cytosol
   enzyme: 8-amino-7-oxononanoate synthase [Bacillus subtilis], encoded by bioF
   enzyme: 8-amino-7-oxononanoate synthase [Arabidopsis thaliana], encoded by bioF

Genes (3): pauA, bioW, bioF

The pathway described above is: 8-amino-7-oxononanoate biosynthesis III

Identifier: PWY-6578
Synonyms: 8-amino-7-oxononanoate biosynthesis III,7-keto-8-aminopelargonate biosynthesis III
Pathway class: 8-Amino-7-oxononanoate Biosynthesis
Part of: biotin biosynthesis II
Linked pathways: 8-amino-7-oxononanoate -> biotin biosynthesis from 8-amino-7-oxononanoate II
Expected taxonomic range: Methanococcales; Bacteria
Key reactions: 6-carboxyhexanoate--CoA ligase
